# PRKCA
Type: protein
Organism: Homo sapiens
Identifier: P17252
Protein name: Protein kinase C alpha type

Targets:
PRKCA up-regulates Proliferation (phenotype) (indirect). PMID 15730925
PRKCA down-regulates Apoptosis (phenotype) (indirect). PMID 15730925
PRKCA down-regulates Cell_death (phenotype) (indirect). PMID 15730925
PRKCA down-regulates the activity of ITPKA. PMID 9374536
PRKCA down-regulates the activity of ITPKB. PMID 9374536
PRKCA acts, with unknown effect, on NOS1. PMID 1375933
PRKCA acts, with unknown effect, on RPL10. PMID 9016777
PRKCA up-regulates ADD1 by phosphorylation at Ser726. PMID 9679146, PMID 8810272
PRKCA up-regulates ANXA1 by phosphorylation at Ser27. PMID 24103589
PRKCA up-regulates AQP1 by phosphorylation at Thr157, Thr239. PMID 17522053
PRKCA up-regulates the activity of ARHGEF1 by phosphorylation at Ser240. PMID 32881857
PRKCA up-regulates the activity of ARPC5 by phosphorylation. PMID 21281821
PRKCA up-regulates the activity of ARRB1 by phosphorylation at Ser163. PMID 24502978
PRKCA up-regulates the activity of ARX by phosphorylation at Ser174. PMID 30419043
PRKCA up-regulates BCL2 by phosphorylation at Ser70. PMID 9738012
PRKCA up-regulates CD5 by phosphorylation at Thr436, Thr434. PMID 11123317
PRKCA up-regulates the activity of CDKN1A by phosphorylation at Ser153. PMID 16055744
PRKCA up-regulates CDKN2D by phosphorylation at Ser76, Thr141. PMID 22558186
PRKCA stabilizes CFLAR by phosphorylation at Ser193. PMID 19343040
PRKCA up-regulates the activity of CFTR by phosphorylation at Ser686, Ser790. PMID 1377674
PRKCA up-regulates CHAT by phosphorylation at Ser464, Ser558, Ser465, Ser594, Thr373. PMID 15381704
PRKCA up-regulates the activity of CSNK1D by phosphorylation at Ser53, Thr176, Ser181. PMID 31096047
PRKCA up-regulates the activity of CSPG4 by phosphorylation at Thr2252. PMID 15504744
PRKCA up-regulates CTPS1 by phosphorylation at Ser462. PMID 17463002
PRKCA up-regulates CYBA by phosphorylation at Thr147. PMID 19948736
PRKCA up-regulates the activity of DLX3 by phosphorylation at Thr134. PMID 11343707
PRKCA up-regulates EIF4E by phosphorylation at Ser209. PMID 8662663
PRKCA up-regulates the activity of EIF4G1 by phosphorylation at Ser1185. PMID 21576361
PRKCA up-regulates EZR by phosphorylation at Thr567. PMID 15647376
PRKCA up-regulates F3 by phosphorylation at Ser285. PMID 23195225
PRKCA up-regulates the activity of FERMT3 by phosphorylation at Ser484. PMID 25609252
PRKCA stabilizes FLNC by phosphorylation at Ser2236. PMID 32444788
PRKCA up-regulates the activity of FMNL2 by phosphorylation at Ser1072. PMID 26256210
PRKCA up-regulates the activity of GJB1 by phosphorylation at Ser229, Ser233. PMID 8390988
PRKCA up-regulates GNAZ by phosphorylation at Ser27, Ser16. PMID 9166747
PRKCA up-regulates the activity of GPM6A by phosphorylation at Thr10. PMID 12359212
PRKCA up-regulates GRIA4 by phosphorylation at Ser862. PMID 12536214
PRKCA up-regulates the activity of GRIN1 by phosphorylation at Ser896. PMID 15936117
PRKCA up-regulates the activity of GRIN2B by phosphorylation at Ser1303, Ser1323. PMID 11306676
PRKCA up-regulates the activity of GRK2 by phosphorylation at Ser29. PMID 11042191
PRKCA up-regulates the activity of GRM5 by phosphorylation at Ser840, Thr841. PMID 15894802
PRKCA up-regulates the activity of GSTP1 by phosphorylation at Ser185, Ser43. PMID 15604283
PRKCA up-regulates HSPB8 by phosphorylation at Thr63, Ser14. PMID 22721717
PRKCA up-regulates the activity of HSPB8 by phosphorylation at Thr63, Ser14. PMID 11342557
PRKCA up-regulates the activity of ICOSLG by phosphorylation at Ser285. PMID 24837102
PRKCA up-regulates IQGAP1 by phosphorylation at Ser1443. PMID 15355962, PMID 21349850, PMID 15695813
PRKCA up-regulates the activity of JAK2 by phosphorylation at Thr174, Ser518. PMID 27368100
PRKCA up-regulates KCNMA1 by phosphorylation at Ser1200. PMID 19592459
PRKCA up-regulates the quantity of KCNQ2 by phosphorylation at Ser558. PMID 12754513
PRKCA up-regulates the activity of KCNQ2 by phosphorylation at Ser551. PMID 12754513
PRKCA up-regulates the activity of KDM1A by phosphorylation at Ser111. PMID 29395062
PRKCA up-regulates the activity of LMNA by phosphorylation at Ser404, Ser403. PMID 7925482
PRKCA up-regulates LRP1 by phosphorylation at Thr4460, Ser4520, Ser4517, Ser4523. PMID 15272003
PRKCA up-regulates the activity of LRRK1 by phosphorylation at Thr1075, Ser1074, Ser1064. PMID 36040231
PRKCA up-regulates the activity of MBD4 by phosphorylation at Ser165, Ser262. PMID 23195996
PRKCA up-regulates the activity of MGluR (protein family) by phosphorylation. PMID 15894802
PRKCA up-regulates NCF1 by phosphorylation at Ser304, Ser303, Ser320, Ser370, Ser379, Ser315, Ser359, Ser328. PMID 12056906
PRKCA up-regulates the activity of NCF4 by phosphorylation at Thr154. PMID 34264265
PRKCA up-regulates NFE2L2 by phosphorylation at Ser40. PMID 12198130
PRKCA up-regulates NKX3-1 by phosphorylation at Ser48. PMID 11980664
PRKCA up-regulates NOX5 by phosphorylation at Ser544, Thr540, Ser536. PMID 24505490
PRKCA up-regulates NOXO1 by phosphorylation at Thr346. PMID 23957209
PRKCA up-regulates the activity of NPHS1 by phosphorylation at Thr1125, Thr1120. PMID 21321125
PRKCA up-regulates NR1H4 by phosphorylation at Ser164, Ser145. PMID 18755856
PRKCA up-regulates the activity of NRGN by phosphorylation at Ser36. PMID 8080473
PRKCA up-regulates the activity of OCLN by phosphorylation at Ser340. PMID 11502742
PRKCA up-regulates PDE3A by phosphorylation at Ser492, Ser312, Ser438, Ser465, Ser428. PMID 19261611
PRKCA up-regulates the activity of PFKFB2 by phosphorylation at Thr475. PMID 1322130
PRKCA up-regulates the activity of PITPNC1 by phosphorylation at Ser274, Ser299. PMID 21728994
PRKCA up-regulates PLA2G4A by phosphorylation. PMID 16963226
PRKCA up-regulates PLD1 by phosphorylation at Thr147, Ser2, Ser561. PMID 10441128
PRKCA up-regulates PLD2 by phosphorylation at Ser243, Thr252. PMID 15979581
PRKCA up-regulates PLEK by phosphorylation at Ser113, Ser117. PMID 7559487, PMID 8615792
PRKCA up-regulates the activity of PPP1R14A by phosphorylation at Thr38. PMID 32471307
PRKCA up-regulates PRKCA by phosphorylation at Thr638, Ser657. PMID 15277524
PRKCA up-regulates PRKD1 by phosphorylation at Ser742, Ser738. PMID 10197446
PRKCA up-regulates the activity of PRKD2 by phosphorylation at Ser710, Ser706, Ser876. PMID 12058027
PRKCA up-regulates PRKG1 by phosphorylation at Thr59. PMID 12609995
PRKCA up-regulates the activity of PSEN1 by phosphorylation at Ser346. PMID 14576165
PRKCA up-regulates the activity of PTPN1 by phosphorylation. PMID 22031842
PRKCA up-regulates RAF1 by phosphorylation at Ser619, Ser497. PMID 12551925, PMID 8288587
PRKCA up-regulates the activity of RALBP1 by phosphorylation at Thr297. PMID 16087181
PRKCA up-regulates the activity of SDC4 by phosphorylation at Ser179. PMID 11916978
PRKCA up-regulates the activity of SHC1 by phosphorylation at Ser139. PMID 12052829
PRKCA up-regulates SNAP25 by phosphorylation at Ser187. PMID 18171919
PRKCA up-regulates SRF by phosphorylation at Thr159. PMID 12809504
PRKCA up-regulates THOC5 by phosphorylation at Ser6, Ser5. PMID 15221008
PRKCA up-regulates the activity of TNNI3 by phosphorylation at Ser23, Ser24. PMID 11121119
PRKCA up-regulates the activity of TOP1 by phosphorylation at Ser21. PMID 18408216
PRKCA up-regulates the activity of TP53 by phosphorylation at Ser371. PMID 9571186
PRKCA up-regulates the activity of TP73 by phosphorylation at Ser388. PMID 19158275
PRKCA up-regulates the activity of TRPM2 by phosphorylation at Ser39. PMID 24337049
PRKCA up-regulates TRPM4 by phosphorylation at Ser1152, Ser1145. PMID 15590641
PRKCA up-regulates the activity of TRPV4 by phosphorylation at Ser162, Ser189, Thr175. PMID 19661060
PRKCA up-regulates the activity of TRPV5 by phosphorylation at Ser299, Ser654. PMID 17006539
PRKCA up-regulates the activity of TTN by phosphorylation. PMID 19679839
PRKCA stabilizes TWIST1 by phosphorylation at Ser144. PMID 30733340
PRKCA up-regulates the activity of UGT1A3 by phosphorylation at Ser43. PMID 26094731
PRKCA stabilizes VTN by phosphorylation at Ser381. PMID 9030777
PRKCA down-regulates ACO1 by phosphorylation at Ser711. PMID 15636585
PRKCA down-regulates ADD2 by phosphorylation at Ser713. PMID 9679146, PMID 16116087
PRKCA destabilizes ADD3 by phosphorylation at Ser693. PMID 11895774
PRKCA down-regulates the activity of ADRA1B by phosphorylation at Ser410, Ser396, Ser406, Ser412, Ser402. PMID 9353340
PRKCA down-regulates the activity of ARHGDIA by phosphorylation at Ser34. PMID 25924946
PRKCA down-regulates ARHGDIB by phosphorylation at Ser31. PMID 22469974
PRKCA down-regulates the activity of ATP1A1 by phosphorylation at Ser16. PMID 14976217
PRKCA down-regulates the activity of BAD by phosphorylation at Ser99, Ser75. PMID 24909179
PRKCA down-regulates CALD1 by phosphorylation at Ser677, Ser643, Ser656. PMID 8182108
PRKCA down-regulates CASR by phosphorylation at Thr888. PMID 21135065
PRKCA down-regulates the quantity of CBL by phosphorylation at Ser639, Ser642, Ser619, Ser623. PMID 11024037
PRKCA down-regulates the activity of CDC42EP4 by phosphorylation at Ser80, Ser18. PMID 25086031
PRKCA down-regulates CFL1 by phosphorylation at Ser23, Ser24. PMID 22855535
PRKCA down-regulates CLIP1 by phosphorylation at Ser312. PMID 20519438
PRKCA down-regulates CORO1B by phosphorylation at Ser2. PMID 16027158
PRKCA down-regulates CREBBP by phosphorylation. PMID 20577053
PRKCA down-regulates CTNNB1 by phosphorylation at Ser37, Thr41, Ser33. PMID 25058461
PRKCA down-regulates the activity of CTNND1 by phosphorylation at Ser879. PMID 22798526
PRKCA down-regulates CTPS1 by phosphorylation at Thr455. PMID 17463002
PRKCA down-regulates the activity of CYTH2 by phosphorylation at Ser392. PMID 10531036
PRKCA down-regulates the activity of DDX5 by phosphorylation at Ser557. PMID 7525583
PRKCA down-regulates the activity of DGKD by phosphorylation at Ser66, Ser70. PMID 15228384
PRKCA down-regulates the activity of DLX3 by phosphorylation at Ser138. PMID 11343707
PRKCA down-regulates the activity of DOCK8 by phosphorylation. PMID 28028151
PRKCA down-regulates the activity of EDF1 by phosphorylation at Thr91. PMID 10816571
PRKCA down-regulates the activity of EGFR by phosphorylation at Thr678. PMID 10816576
PRKCA down-regulates EGLN2 by phosphorylation at Ser132, Ser234. PMID 18710826
PRKCA down-regulates the activity of EWSR1 by phosphorylation at Ser266. PMID 9341188
PRKCA down-regulates the activity of FBXW7 by phosphorylation at Ser18. PMID 28850619
PRKCA down-regulates the activity of GFAP by phosphorylation at Ser13, Ser38. PMID 2155236
PRKCA down-regulates the activity of GFPT1 by phosphorylation at Ser205. PMID 10806197
PRKCA down-regulates GJA1 by phosphorylation at Ser262. PMID 14702389
PRKCA down-regulates the activity of GJA1 by phosphorylation at Ser368. PMID 10871288
PRKCA down-regulates the activity of GRM1 by phosphorylation at Thr695. PMID 10823959
PRKCA down-regulates GSK3A by phosphorylation at Ser21. PMID 11884598
PRKCA down-regulates GSK3B by phosphorylation at Ser9. PMID 19836308
PRKCA down-regulates the activity of HABP4 by phosphorylation at Thr354, Thr375. PMID 14699138
PRKCA down-regulates the activity of HDAC5 by phosphorylation at Ser498, Ser259. PMID 15367659
PRKCA down-regulates the activity of HES1 by phosphorylation at Ser38, Ser37. PMID 9389649
PRKCA down-regulates HMGN1 by phosphorylation at Ser25, Ser21. PMID 10739259
PRKCA down-regulates HMGN2 by phosphorylation at Ser25, Ser29. PMID 10739259
PRKCA down-regulates HNRNPA1 by phosphorylation at Ser95. PMID 7727389
PRKCA down-regulates HRH1 by phosphorylation at Ser398, Thr478. PMID 15107581, PMID 10101032
PRKCA down-regulates the activity of IRS1 by phosphorylation at Ser24. PMID 16574739
PRKCA down-regulates ITGB4 by phosphorylation at Ser1360, Ser1494. PMID 15121854
PRKCA down-regulates the activity of KCNE1 by phosphorylation at Ser102. PMID 1553557
PRKCA down-regulates the activity of KCNJ1 by phosphorylation at Thr193. PMID 22139477
PRKCA down-regulates KCNJ13 by phosphorylation at Ser201. PMID 18976636
PRKCA down-regulates the activity of KCNJ4 by phosphorylation at Thr53. PMID 10206975
PRKCA down-regulates the activity of KIR3DL1 by phosphorylation at Ser415. PMID 17911614
PRKCA down-regulates the activity of KIT by phosphorylation at Ser746, Ser741, Ser821, Ser959. PMID 7539802
PRKCA down-regulates KIT by phosphorylation at Ser741, Ser746. PMID 7539802
PRKCA down-regulates the activity of L1CAM by phosphorylation at Thr1172. PMID 20335502
PRKCA down-regulates the activity of MAPT by phosphorylation at Ser324. PMID 10090741
PRKCA down-regulates the activity of MARCKS by phosphorylation at Ser170, Ser163, Ser159. PMID 1560845
PRKCA down-regulates the quantity of MEP1B by phosphorylation at Ser687. PMID 12941954
PRKCA down-regulates MET by phosphorylation at Ser985. PMID 8294430
PRKCA down-regulates MYL9 by phosphorylation at Thr10, Ser3, Ser2. PMID 22136066
PRKCA down-regulates the activity of MYOCD by phosphorylation. PMID 26206583
PRKCA down-regulates the activity of MYOD1 by phosphorylation at Thr115. PMID 1335366
PRKCA down-regulates the activity of NF2 by phosphorylation. PMID 24481838
PRKCA down-regulates the activity of NFATC1 by phosphorylation at Ser294. PMID 12351631
PRKCA down-regulates the activity of NOS3 by phosphorylation at Thr495. PMID 24379783
PRKCA down-regulates NOXA1 by phosphorylation at Ser172. PMID 20110267
PRKCA down-regulates PEA15 by phosphorylation at Ser104. PMID 15917297
PRKCA down-regulates the activity of PHB2 by phosphorylation at Ser39. PMID 28555617
PRKCA down-regulates PIP5K1B by phosphorylation at Ser413. PMID 23909401
PRKCA down-regulates PLCB3 by phosphorylation at Ser1105. PMID 9660757
PRKCA down-regulates PLCG1 by phosphorylation at Ser1248. PMID 1370476
PRKCA down-regulates the activity of PPP1R16B by phosphorylation at Ser331. PMID 27939168
PRKCA down-regulates the activity of PPP2R5A by phosphorylation at Ser41. PMID 24225947
PRKCA down-regulates the activity of PRKAA1 by phosphorylation at Ser496. PMID 27784766
PRKCA down-regulates PTPN12 by phosphorylation at Ser435, Ser39. PMID 7520867
PRKCA down-regulates PTPN6 by phosphorylation at Ser591. PMID 15269224
PRKCA down-regulates the activity of RAB37 by phosphorylation at Thr172. PMID 29312551
PRKCA down-regulates RAF1 by phosphorylation at Ser43. PMID 7935389
PRKCA down-regulates the activity of RGS7 by phosphorylation. PMID 12077120
PRKCA down-regulates the activity of RND3 by phosphorylation. PMID 19723022
PRKCA destabilizes SHOC2 by phosphorylation at Thr71, Ser297. PMID 29383184
PRKCA down-regulates the activity of SLC6A9 by phosphorylation at Ser239, Ser625, Thr590, Thr276, Thr19. PMID 21864610
PRKCA down-regulates SRF by phosphorylation at Ser162. PMID 16537394
PRKCA down-regulates the activity of TACSTD2 by phosphorylation at Ser322. PMID 31177095
PRKCA down-regulates the activity of TBXA2R by phosphorylation at Ser145. PMID 16956790
PRKCA down-regulates TNNI3 by phosphorylation at Ser42, Ser44. PMID 15769444
PRKCA down-regulates the activity of TNNI3 by phosphorylation at Ser166, Ser39. PMID 11121119
PRKCA down-regulates TRPC3 by phosphorylation at Ser703. PMID 16331690, PMID 15533987
PRKCA destabilizes ULK1 by phosphorylation at Ser423. PMID 35931119
PRKCA down-regulates the activity of ULK1 by phosphorylation at Ser423. PMID 30154410
PRKCA down-regulates the quantity of UNC5A by phosphorylation at Ser352, Ser532. PMID 16554470
PRKCA destabilizes VIM by phosphorylation at Ser27, Ser66, Ser51, Ser9, Ser7, Ser22, Ser26, Ser42, Ser34, Ser10. PMID 2500966
PRKCA down-regulates the activity of VIM by phosphorylation at Ser39. PMID 2500966
PRKCA acts, with unknown effect, on ADAP1 by phosphorylation at Ser87, Thr276. PMID 12893243
PRKCA acts, with unknown effect, on AMPA (protein family) by phosphorylation. PMID 10366608
PRKCA acts, with unknown effect, on ANXA2 by phosphorylation at Ser26. PMID 2946940
PRKCA acts, with unknown effect, on APLP2 by phosphorylation at Thr723. PMID 9109675
PRKCA acts, with unknown effect, on CD163 by phosphorylation at Ser1084. PMID 11298324
PRKCA acts, with unknown effect, on CD5 by phosphorylation at Thr436, Thr434. PMID 11123317
PRKCA acts, with unknown effect, on DGKZ by phosphorylation at Ser265. PMID 9716136
PRKCA acts, with unknown effect, on DLX3 by phosphorylation at Ser138. PMID 11343707
PRKCA acts, with unknown effect, on DNM1 by phosphorylation at Ser795. PMID 10766777
PRKCA acts, with unknown effect, on EIF6 by phosphorylation at Ser235. PMID 14654845
PRKCA acts, with unknown effect, on F11R by phosphorylation at Ser284, Thr92. PMID 11027562, PMID 7646439
PRKCA acts, with unknown effect, on GABRR1 by phosphorylation at Ser444, Ser443, Ser440, Ser447. PMID 12175859
PRKCA acts, with unknown effect, on GMFB by phosphorylation at Ser53, Ser72, Thr27. PMID 9030586
PRKCA acts, with unknown effect, on GRIA1 by phosphorylation at Ser832. PMID 8663994
PRKCA acts, with unknown effect, on GRIA2 by phosphorylation at Ser717, Ser683, Ser880. PMID 8848293, PMID 10501226
PRKCA acts, with unknown effect, on GRIA4 by phosphorylation at Thr850. PMID 10366608
PRKCA acts, with unknown effect, on GRIN2A by phosphorylation at Ser1416. PMID 11104776
PRKCA acts, with unknown effect, on HAND1 by phosphorylation at Thr107, Ser98, Ser109. PMID 14636580
PRKCA acts, with unknown effect, on HLA-A by phosphorylation at Ser359. PMID 2941417
PRKCA acts, with unknown effect, on IL2RA by phosphorylation at Thr271, Ser268. PMID 2303462
PRKCA acts, with unknown effect, on INSR by phosphorylation at Ser1064, Thr1362, Ser1062. PMID 7926007, PMID 8463287
PRKCA acts, with unknown effect, on ITGB2 by phosphorylation at Thr758, Thr760. PMID 11700305
PRKCA acts, with unknown effect, on KRT18 by phosphorylation at Ser53. PMID 7523419
PRKCA acts, with unknown effect, on LCK by phosphorylation at Ser42. PMID 8506364
PRKCA acts, with unknown effect, on LMNA by phosphorylation at Ser525. PMID 8477740
PRKCA acts, with unknown effect, on MARCKS by phosphorylation at Ser118, Ser101, Ser81, Ser163, Ser170, Ser46, Ser159. PMID 8034575, PMID 8422248, PMID 16116087
PRKCA acts, with unknown effect, on MBP by phosphorylation at Ser285, Ser141, Ser266, Ser295, Ser249, Ser190, Ser146. PMID 2413024
PRKCA acts, with unknown effect, on OPRD1 by phosphorylation at Ser344. PMID 11085981
PRKCA acts, with unknown effect, on PA2G4 by phosphorylation at Thr366, Ser363. PMID 11325528
PRKCA acts, with unknown effect, on PLCB1 by phosphorylation at Ser887. PMID 11278470
PRKCA acts, with unknown effect, on PTGIR by phosphorylation at Ser328. PMID 9722557
PRKCA acts, with unknown effect, on PTPN11 by phosphorylation at Ser595. PMID 11781100
PRKCA acts, with unknown effect, on RAB11A by phosphorylation at Ser177. PMID 22188018
PRKCA acts, with unknown effect, on RAF1 by phosphorylation at Ser499, Ser233, Ser497. PMID 12551925
PRKCA acts, with unknown effect, on RALB by phosphorylation at Ser198. PMID 20940393
PRKCA acts, with unknown effect, on RHO by phosphorylation at Thr336, Ser343, Ser338, Ser334. PMID 9099669, PMID 11910029
PRKCA acts, with unknown effect, on RORA by phosphorylation at Ser35. PMID 20122401
PRKCA acts, with unknown effect, on RPL10 by phosphorylation at Ser168. PMID 9016777
PRKCA acts, with unknown effect, on RPS6KB2 by phosphorylation at Ser473. PMID 12529391
PRKCA acts, with unknown effect, on RRAD by phosphorylation at Ser299, Ser257, Ser273, Ser290, Ser214. PMID 9677319
PRKCA acts, with unknown effect, on SDC2 by phosphorylation at Ser188, Ser187. PMID 9244383
PRKCA acts, with unknown effect, on SNAP23 by phosphorylation at Thr24, Ser23, Ser161. PMID 12930825
PRKCA acts, with unknown effect, on SNAP25 by phosphorylation at Thr138, Ser187. PMID 12459461
PRKCA acts, with unknown effect, on SPAG1 by phosphorylation at Ser326. PMID 11517287
PRKCA acts, with unknown effect, on SRC by phosphorylation at Ser12. PMID 2996780
PRKCA acts, with unknown effect, on STXBP1 by phosphorylation at Ser306. PMID 12519779
PRKCA acts, with unknown effect, on TNNI3 by phosphorylation at Ser77. PMID 2584239
PRKCA acts, with unknown effect, on VCL by phosphorylation at Ser1101, Ser1113. PMID 11741957